Pathway model for interleukin (IL)-1A and tumor necrosis factor (TNF)-Alpha-induced inhibition of human skeletal muscle cell (HuSKMC) differentiation
TAK-1/p38/nNFκB signaling inhibits myoblast differentiation by increasing levels of Activin A. Anne Ulrike Trendelenburg, et al. Skelet Muscle. 2012;2:3-3. PMC3295657, Figure 6

Pathway model for interleukin (IL)-1α and tumor necrosis factor (TNF)-α-induced inhibition of human skeletal muscle cell (HuSKMC) differentiation. IL-1α and TNF-α induced secretion of Activin A in differentiating HuSKMCs cells and this secreted Activin A mediated their effects. Release of Activin A was dependent on transforming growth factor-β-activated kinase-1/p38/nuclear factor κB pathway activation, but independent of SMAD2/3 signaling. The released Activin A subsequently inhibited differentiation via ALK/SMAD2/3 signaling.

Candidate Homo sapiens genes, from OCR of the figure and alias matching: ALK, SMAD3, SMAD2, ATF2
